Curated model of A. baumannii ATCC 19606 (BioModels MODEL2406250008): Toluene degradation
Organism: Acinetobacter baumannii ATCC 19606 = CIP 70.34 = JCM 6841
5 reactions and 3 genes.

- Oxygen + 4-Methylcatechol <=> 3-Methyl-cis,cis-hexadienedioate in the cytoplasm. 4-Methylcatechol:oxygen 1,2-oxidoreductase(decyclizing) (EC 1.13.11.1), encoded by PROKKA_02785.
- 4-Methylmuconolactone <=> 3-Methyl-cis,cis-hexadienedioate in the cytoplasm. 4-Methylmuconolactone lyase (decyclizing) (EC 5.5.1.1), encoded by PROKKA_02787.
- 3-Methyl-cis,cis-hexadienedioate <=> 3-Methylmuconolactone in the cytoplasm. muconate cycloisomerase (EC 5.5.1.1), encoded by PROKKA_02787.
- H2O + 3-Chloro-2-methyldienelactone <=> 3-Chloro-2-methylmaleylacetate in the cytoplasm. dienelactone hydrolase (EC 3.1.1.45), encoded by PROKKA_02933.
- H2O + 2-Chloro-5-methyl-cis-dienelactone <=> 2-Chloro-5-methylmaleylacetate in the cytoplasm. dienelactone hydrolase (EC 3.1.1.45), encoded by PROKKA_02933.

Genes: PROKKA_02785, PROKKA_02787, PROKKA_02933